MNXR156386: Efflux of 4-OH-midazolam into hepatic vein

Reaction: 4-hydroxymidazolam [side 1] = 4-hydroxymidazolam [side 2]
Mass and charge balanced. Transport between compartments.
Compounds:
- 4-hydroxymidazolam (MNXM151195; chebi:145331), C18H13ClFN3O, charge 0, SMILES CC1=NC=C2C(O)N=C(C3=CC=CC=C3F)C3=C(C=CC(Cl)=C3)N21

The same reaction in each source database:
- BiGG 4OHMDZitr: 4-OH-midazolam [cytosol] = 4-OH-midazolam [endoplasmic reticulum]
- BiGG 4OHMDZtev (Efflux of 4-OH-midazolam into hepatic vein): 4-OH-midazolam [extracellular] = 4-OH-midazolam [cytosol]
- BiGG EX_4ohmdz_e (Exchange reaction for 4-OH-midazolam in hepatic vein): 4-OH-midazolam [model boundary] = 4-OH-midazolam [extracellular]
- VMH 4OHMDZitr: 4-OH-midazolam [endoplasmic reticulum] => 4-OH-midazolam [cytosol]
- VMH 4OHMDZte: 4-OH-midazolam [cytosol] => 4-OH-midazolam [extracellular]
- VMH 4OHMDZtepp: 4-OH-midazolam [cytosol] => 4-OH-midazolam [periplasm]
- VMH 4OHMDZtev: 4-OH-midazolam [cytosol] => 4-OH-midazolam [extracellular]
- VMH 4OHMDZtex: 4-OH-midazolam [extracellular] => 4-OH-midazolam [periplasm]
